Ozone water enema activates SIRT1-Nrf2/HO-1 pathway to ameliorate gut dysbiosis in mice receiving COVID-19 patient-derived faecal microbiota
Ozone water enema activates SIRT1-Nrf2/HO-1 pathway to ameliorate gut dysbiosis in mice receiving COVID-19 patient-derived faecal microbiota. Zehua Su, et al. J Med Microbiol. 2025;74(9). PMC12444790, F6

Ozone water enema has been shown to improve intestinal and systemic symptoms in mice receiving FMT from COVID-19 patients. This improvement is attributed to the activation of the Nrf2-HO-1 signalling pathway and overexpression of SIRT1, which enhances the body’s ability to resist oxidative stress. Additionally, ozone water enema inhibits inflammatory factors such as NF-κB and its downstream IL-1β and caspase-1

Automatic matches of the figure's words to Homo sapiens gene names (unchecked): SIRT1, NFKB1, IL6, IL1A, IL1B, GABPA, NFE2L2, HMOX1
